Reaction: H2O + LEEELKPLEEVLNL <-> LEEVLNL + LEEELKPL (SABIO-RK)

Bos taurus: Serine endopeptidases (EC 3.4.21), BDMD1 (P80219). Source: Duodenase, a new serine protease of unusual specificity from bovine duodenal mucosa. Purification and properties (PMID 7867648).
  H2O + LEEELKPLEEVLNL => LEEELKPL + LEEVLNL; tissue duodenum mucosa; rate law Michaelis-Menten; pH 8, 37 °C; concentration(unknown compound) 7e-08 to 3e-07 M, Km(LEEELKPLEEVLNL) 0.001 M, kcat 1 s^-1, kcat/Km(LEEELKPLEEVLNL) 1000 M^-1 s^-1